Mrpl30 (MGI:MGI:1333820)
GO-CAM causal activity model. Organism: Mus musculus.

Annotated activities:
- Mrpl30 has no recorded molecular function [no data found: GO_REF:0000015]
Other statements:
- Mrpl30 (located in mitochondrial ribosome) [sequence similarity: PMID 9857009]
- Mrpl30 (located in mitochondrion) [high throughput direct assay: PMID 18614015]